Possible Homo sapiens genes, matched automatically to the figure's text: CD14, TLR4, TLR9, CGAS

Caption: Model of ASFV infection enhances the phagocytosis of PAMs. In the early stages of ASFV internalization, the viral dsDNA released into the cytoplasm is recognized by the cGAS-STING pathway, inducing the downstream nuclear translocation of NF-κB p65. This ultimately activates the transcription and expression of CD14 in PAMs. Free viral DNA released from infected PAMs enters bystander PAMs and enhances CD14 expression via the TLR9 pathway. The high expression of CD14 on the cell membrane surface facilitates phagocytosis in PAMs and induces a stronger transcription of pro-inflammatory cytokines (IL-1β, IL-6, and TNF-α). The upregulation of CD14 in bystanders enhances the phagocytosis of ApoBDs-containing ASFV, which benefits the transmission of the virus
Paper: African swine fever virus infection enhances CD14-dependent phagocytosis of porcine alveolar macrophages to promote bacterial uptake and apoptotic body-mediated viral transmission. Fengyang Shi, et al. J Virol. 2025 Jul;99(7). PMC12282190, F8
Pathway figure: ASFV infection enhances the phagocytosis of PAMs
